Biosynthesis of siomycin A in Streptomyces sioyaensis

Organism: Streptomyces sioyaensis (NCBI taxon 67364)
Biosynthetic class: ribosomal, RiPP (RiPP type Thiopeptide)
Locus: FJ436355.1
Annotation: completeness unknown, quality questionable.

Compounds
- siomycin A: C71H81N19O18S5, 1647.4611 Da; SMILES CC=C1C2=NC(CS2)C(=O)NC(C3=NC(=CS3)C(=O)NC4C(OC(=O)C5=NC6=C(C=CC(C6O)NC(C(=O)NC(=C)C(=O)NC(=C)C(=O)NC(C(=O)NC7(CCC(=NC7C8=CSC4=N8)C9=NC(=CS9)C(=O)NC(=C)C(=O)NC(=C)C(=O)N)C2=NC(=CS2)C(=O)NC(C(=O)N1)C(C)O)C)C(C)C)C(=C5)C(C)O)C)C(C)(C(C)O)O; bioactivity: antibacterial, cytotoxic; database ids pubchem:16130049

Genes, in cluster order
- sio1 (ACN80632.1; 391 aa, - strand): Sio1
- sio2 (ACN80633.1; 395 aa, + strand): Sio2. predicted role: biosynthetic, additional
- sio3 (ACN80634.1; 814 aa, + strand): Sio3
- sio4 (ACN80635.1; 262 aa, + strand): Sio4. predicted role: transport
- sio5 (ACN80636.1; 866 aa, + strand): Sio5. predicted role: transport
- sio6 (ACN80637.1; 308 aa, + strand): Sio6. predicted role: biosynthetic; domains phytoene_synt
- sioA (ACN80638.1; 353 aa, - strand): SioA. predicted role: biosynthetic, additional; domain order Aminotran_1_2
- sioB (ACN80639.1; 274 aa, - strand): SioB. predicted role: biosynthetic, additional; domain order Thioesterase
- sioC (ACN80640.1; 619 aa, - strand): SioC. predicted role: biosynthetic, additional; domains GATase_7, Asn_synthase
- sioD (ACN80641.1; 135 aa, - strand): SioD. predicted role: biosynthetic; domains PF07366
- sioE (ACN80642.1; 410 aa, - strand): SioE. predicted role: biosynthetic, additional; domains Acyl-CoA_dh_N, Acyl-CoA_dh_1
- sioF (ACN80643.1; 294 aa, - strand): SioF
- sioG (ACN80644.1; 184 aa, - strand): SioG
- sioH (ACN80645.1; 61 aa, + strand): SioH. predicted role: biosynthetic; domains thiostrepton
- sioI (ACN80646.1; 261 aa, + strand): SioI. predicted role: biosynthetic, additional; domains Abhydrolase_6
- sioJ (ACN80647.1; 882 aa, + strand): SioJ. predicted role: biosynthetic; domains Lant_dehydr_N
- sioK (ACN80648.1; 334 aa, + strand): SioK. predicted role: biosynthetic; domains Lant_dehydr_C
- sioL (ACN80649.1; 370 aa, + strand): SioL. predicted role: biosynthetic; domains Lant_dehydr_C
- sioM (ACN80650.1; 554 aa, + strand): SioM. predicted role: biosynthetic; domains PF00881
- sioN (ACN80651.1; 570 aa, + strand): SioN. predicted role: biosynthetic, additional; domains Thiopeptide_F_RRE, Heterocycloanthracin_C_RRE
- sioO (ACN80652.1; 647 aa, + strand): SioO. predicted role: biosynthetic; domains YcaO, TIGR03604
- sioP (ACN80653.1; 449 aa, + strand): SioP. predicted role: biosynthetic, additional
- sioQ (ACN80654.1; 433 aa, + strand): SioQ. predicted role: biosynthetic, additional; domain order AMP-binding
- sioR (ACN80655.1; 410 aa, + strand): SioR. predicted role: biosynthetic, additional; domains p450
- sioS (ACN80656.1; 868 aa, + strand): SioS. predicted role: biosynthetic; domains Lant_dehydr_N
- sioT (ACN80657.1; 591 aa, + strand): SioT. predicted role: biosynthetic; domains PF04055
- sioU (ACN80658.1; 255 aa, + strand): SioU. predicted role: biosynthetic, additional; domain order PKS_KR

References: PMID 19246004